Ortholog: D-galactosaminyltransferase
KEGG ortholog K22902

[Pathways]
Arabinogalactan biosynthesis - Mycobacterium (map00572)

[Functional classification]
KEGG Orthology (KO) > Brite Hierarchies > Protein families: metabolism > Glycosyltransferases
Glycosyltransferases > Polysaccharide > Bacterial polysaccharide (excluding LPS)

[Genes in model organisms]
Mycobacterium tuberculosis H37Rv: Rv3779

[References]
Skovierova H et al. Biosynthetic origin of the galactosamine substituent of Arabinogalactan in Mycobacterium tuberculosis. J Biol Chem 285:41348-55 (2010) PMID:21030587
